propylene dichloride
Rattus norvegicus, Comparative Toxicogenomics Database, MeSH C004765

Propylene dichloride results in increased expression of protein:
- Gpt (PMID 1980407)

Propylene dichloride results in increased activity of protein:
- Otc (PMID 2744274)
